Candidate Homo sapiens genes, from OCR of the figure and alias matching: CGA, NTS, TPR

Caption: Conceptual diagram summarizing selected brain systems wherein the processing of stressor-related information may relate to the expression of stressor-evoked blood pressure reactivity. Although the model is anatomically incomplete, key areas implicated by animal and human evidence are included. PVN, paraventricular nucleus; LHA, lateral hypothalamic area; NTS, nucleus tractus solitarius; DVN, dorsal vagal nucleus; NA, nucleus ambiguous; CVLM, caudal ventrolateral medulla; RVL, rostral ventrolateral medullary; IML, intermediolateral cell column; HR, heart rate; BRS, baroreflex sensitivity; CO, cardiac output; TPR, total peripheral resistance. Blocked endpoints denote inhibitory influences; arrowed endpoints denote excitatory influences. Broken gray lines correspond to ascending (afferent) visceral input, particularly from peripheral baroreceptors. This model was derived explicitly from the work of , , , and .
Paper: A review of neuroimaging studies of stressor-evoked blood pressure reactivity: Emerging evidence for a brain-body pathway to coronary heart disease risk. Peter J. Gianaros, et al. Neuroimage. ;47(3):922-936. PMC2743251, F1
Pathway figure: Conceptual diagram summarizing selected brain systems wherein the processing of stressor-related information may relate to the expression of stressor-evoked blood pressure reactivity
